Drug: Zinc stearate (USP)
KEGG drug D06370

[Properties]
  Formula: (C18H35O2)2. Zn
  Exact mass: 630.4566
  Mol weight: 632.32

[Efficacy]
  Dusting powder, Pharmaceutic aid (tablet and capsule lubricant)

[Cross-references]
  CAS: 557-05-1
  PubChem: 47208027
  LigandBox: D06370
  J-GLOBAL: J136.463D
